Organism: Pseudomonas aeruginosa PAO1
Location: Cytoplasmic Membrane
Specific function: catalytic activity

Protein: hypothetical protein (PA4011)